Pathway: D-ribose degradation
Organism: Lactobacillus acidophilus (strain ATCC 700396 / NCK56 / N2 / NCFM)

Class: Carbohydrate metabolism

Sub-pathway: D-ribose 5-phosphate from beta-D-ribopyranose
Step 1 of 2: D-ribose pyranase, gene rbsD (LBA1484), UniProt Q5FJ20, EC 5.4.99.62
  beta-D-ribopyranose = beta-D-ribofuranose [RHEA:25432]
  Location: Cytoplasm
  Function: Catalyzes the interconversion of beta-pyran and beta-furan forms of D-ribose.
  Evidence for the pathway: by sequence model
